MNXR149318: S-adenosyl-L-methionine:cycloartenol 24-C-methyltransferase

Reaction: S-adenosyl-L-homocysteine (MNXM1102167) + H(+) (MNXM1) + cyclolaudenol (MNXM746928) = S-adenosyl-L-methionine (MNXM1363767) + cycloartenol (MNXM1364405)
Mass and charge balanced.
Compounds:
- S-adenosyl-L-homocysteine (MNXM1102167; chebi:57856), C14H20N6O5S, charge 0, SMILES NC1=NC=NC2=C1N=CN2[C@@H]1O[C@H](CSCC[C@H]([NH3+])C(=O)[O-])[C@@H](O)[C@H]1O
- H(+) (MNXM1; mnx:PROTON), H, charge 1, SMILES [H+]
- cyclolaudenol (MNXM746928; chebi:142990), C31H52O, charge 0, SMILES C=C(C)[C@@H](C)CC[C@@H](C)[C@H]1CC[C@@]2(C)[C@@H]3CC[C@H]4C(C)(C)[C@@H](O)CC[C@@]45C[C@@]35CC[C@]12C
- S-adenosyl-L-methionine (MNXM1363767; chebi:59789), C15H23N6O5S, charge 1, SMILES C[S+](CC[C@H]([NH3+])C(=O)[O-])C[C@H]1O[C@@H](N2C=NC3=C2N=CN=C3N)[C@H](O)[C@@H]1O
- cycloartenol (MNXM1364405; chebi:17030), C30H50O, charge 0, SMILES CC(C)=CCC[C@@H](C)[C@H]1CC[C@@]2(C)[C@@H]3CC[C@H]4C(C)(C)[C@@H](O)CC[C@@]45C[C@@]35CC[C@]12C
EC numbers: 2.1.1.142 (cycloartenol 24-C-methyltransferase)

The same reaction in each source database:
- KEGG R12458 (S-adenosyl-L-methionine:cycloartenol 24-C-methyltransferase): S-Adenosyl-L-methionine + Cycloartenol <=> S-Adenosyl-L-homocysteine + Cyclolaudenol
- MetaCyc 2.1.1.142-RXN: S-adenosyl-L-methionine + cycloartenol => S-adenosyl-L-homocysteine + cyclolaudenol + H+
- Rhea 13137: cycloartenol + S-adenosyl-L-methionine = cyclolaudenol + S-adenosyl-L-homocysteine + H(+)
